K02G10.1, Protein K02G10.1 (Caenorhabditis elegans)

Lipid-related gene in the LIPID MAPS Proteome Database (LMP008702). Gene ID 180745. UniProt Q21161.

Synonyms: CELE_K02G10.1
Catalytic Activity: Palmitoyl-CoA + [protein]-L-cysteine = [protein]-S-palmitoyl-L-cysteine + CoA.
Similarity: Belongs to the DHHC palmitoyltransferase family.
Similarity: Contains 1 DHHC-type zinc finger.
Similarity: Contains DHHC-type zinc finger.
GO function: protein-cysteine S-palmitoyltransferase activity (IEA); zinc ion binding (IEA)
GO component: integral component of membrane (IEA)
Domains: Zinc finger, DHHC-type, palmitoyltransferase